A glycan

Properties:
  Mass: 1648.5 (Asn)
  Composition: (GlcNAc)5 (LFuc)1 (Man)3 (Asn)1

Name of this glycan: (GlcNAc)5 (LFuc)1 (Man)3 (Asn)1
KEGG glycan G10687

Cross-references:
  CCSD
  :
  1708
  7802
  29171
  30813
  42690
  45822
  GlyTouCan:
  G30159WR
  JCGGDB:
  JCGG-STR020897
